Pathway figure: Salvianolic Acid B Alleviates Heart Failure by Inactivating ERK1/2/GATA4 Signaling Pathway after Pressure Overload in Mice
Paper: Salvianolic Acid B Alleviates Heart Failure by Inactivating ERK1/2/GATA4 Signaling Pathway after Pressure Overload in Mice. Juan Yu, et al. PLoS One. 2016;11(11):e0166560. PMC5125602, Fig 8
Text mining of the figure suggests these Homo sapiens genes: AKT2, MAPK1, AKT3, AKT1, MAPK3, GATA4

Caption: TAC (stress overload) could activate phosphorylation of the protein kinases of ERK1/2 and AKT, enhance the expression of GATA4, promote the transcription of BNP gene, and result in HF. SalB could inhibit the phosphorylation of ERK1/2,decreasing the expression of GATA4 and BNP, leading to inhibit HF. ⫿ denotes inhibition of protein kinase by SalB treatment, ⨂ denotes AKT was not participated in SalB treatment.
